Norephedrine (cpd01564) in ModelSEED biochemistry

formula C9H14NO, charge 1, mass 152.0; SMILES C[C@@H]([NH3+])[C@@H](O)c1ccccc1; InChIKey DLNKOYKMWOXYQA-VXNVDRBHSA-O

Synonyms: (+)-Norephedrine; (+)-norephedrine; (1S,2R)-(-)-norephedrine; (1S,2R)-2-amino-1-phenylpropan-1-ol; (1S,2R)-norephedrine; d-Norephedrine

KEGG C02343; MetaCyc CPD-23455

Consumed in:
- Norephedrine => 2 H+ + Cathinone (rxn12111)
- S-Adenosyl-L-methionine + Norephedrine <=> S-Adenosyl-homocysteine + H+ + Ephedrine (rxn12112, EC 2.1.1.-)